Oxr1 (MGI:MGI:2179326)
Organism: Mus musculus
Type: Gene Ontology causal activity model

Annotated activities:
- Oxr1 acts causally upstream of or within negative regulation of cellular response to oxidative stress (occurs in neuron) [direct assay, mutant phenotype: PMID 26668325]
- Oxr1 acts causally upstream of or within neuron apoptotic process [mutant phenotype: PMID 26668325]
- Oxr1 acts causally upstream of or within cellular response to hydroperoxide [mutant phenotype: PMID 22028674]
- Oxr1 acts causally upstream of or within negative regulation of neuron apoptotic process (occurs in cerebellum granule cell layer) [mutant phenotype: PMID 22028674]
- Oxr1 acts causally upstream of or within adult walking behavior [mutant phenotype: PMID 22028674]
- Oxr1 acts causally upstream of or within negative regulation of peptidyl-cysteine S-nitrosylation [direct assay: PMID 26668325]
- Oxr1 has oxidoreductase activity [direct assay: PMID 22028674]
Other statements:
- Oxr1 (located in mitochondrion) [high throughput direct assay: PMID 18614015]
- Oxr1 (located in nucleolus) [direct assay: PMID 11237729]